Relations of Homo sapiens SLC39A2 in HumanCyc, through Pathway Commons
These relations were computed from reaction records, so a cited paper may support only one of the underlying steps.

SLC39A2 controls transport of the chemical zinc(2+) [PMID 10364181, 10610721, 10681536, 11301334, 12032886, 12068297 and 11 more].